lncRNA PVT1: a novel oncogene in multiple cancers
lncRNA PVT1: a novel oncogene in multiple cancers. Ruiming Li, et al. Cell Mol Biol Lett. 2022;27:84. PMC9533616, F4

The role of PVT1 in the digestive system []. A PVT1 directly targets miR-26b. B PVT1 promotes the expression of VEGFA and EGFR by targeting miR-152-3p. C PVT1 promotes YBX1 expression by targeting miR-216a-5p and ultimately leads to EMT in CRC cells. D By targeting miR-16-5p, PVT1 leads to increased VEGFA, VEGFR1, and AKT expression and ultimately leads to EMT in CRC cells. E PVT1 ultimately promotes EMT in CRC cells by targeting miR-186 and leading to increased Twist1 expression. F PVT1 promotes RAF-1 by targeting miR-455. G PVT1 promotes the expression of RUNX2 by targeting miR-30d-5p. H PVT1 upregulates IRS1 by targeting miR-214-3p and ultimately activates PI3K/AKT signaling pathway. I PVT1 promotes the expression of COX2 by targeting miR-146a. J PVT1 promotes the expression of FJX1 by targeting miR-106b-5p. K PVT1 promotes the expression of MAPK1 by targeting miR-761. L PVT1 promotes the occurrence of EMT in CRC cells by downregulating the pro-apoptotic proteins Bax and Cl-caspase-3 and upregulating the expression of the anti-apoptotic protein BCL-2

Possible Homo sapiens genes, matched automatically to the figure's text: VEGFA, YBX1, EGFR, PVT1, RUNX2, IRS1, MT-CO2, MIR761, BAX, FJX1, MAPK1
Possible Mus musculus genes, matched automatically to the figure's text: Vegfa, Ybx1, Egfr, Pvt1, Runx2, Irs1, mt-Co2, Bax, Fjx1, Mapk1
